RASA1: pathway-derived functional interactions
Reactome functional interaction network. Organism: Homo sapiens.

RASA1 acts on [activation, same complex, shared input] DOK2, LYN.
RASA1 acts on [activation] MAPK8, RHOA.
RASA1 acts on [catalysis] AKT1, AKT2, AKT3, PRKCE, PRKCG, PRKCI, PRKCQ, PRKD1, PRKD2, PRKD3.
RASA1 acts on and is acted on by [activation] CD79A, CD79B.
RASA1 inhibits (-) [inhibition, same complex, shared input] GAB2, LCK, SOCS3.
RASA1 inhibits (-) [inhibition] IL2, IL2RA, IL2RB, IL2RG, JAK1, JAK3, RAF1, SPRY2.
RASA1 inhibits (-) and is acted on by [activation, catalysis, inhibition, same complex, shared input] SOS1.
RASA1 inhibits (-) and is acted on by [activation, inhibition, same complex, shared input] GRB2, SHC1.
RASA1 is acted on by [activation, catalysis, inhibition, same complex, shared input] HRAS, KRAS, NRAS.
RASA1 is acted on by [activation, same complex, shared input] DOK1, FCGR2B, GDNF, GFRA1, RET, SDC2.
RASA1 is acted on by [activation, shared input] RACK1.
RASA1 is acted on by [activation] ANGPT1, DUSP1, FLT1, TEK, VEGFB.
RASA1 is acted on by [catalysis, same complex, shared input] PDGFRB.
RASA1 is acted on by [catalysis] PDGFA, PDGFD, PDGFRA, SPHK1.
RASA1 is functionally linked, without direction, to [activation, inhibition] IKZF3.
RASA1 is functionally linked, without direction, to [same complex, same reaction, shared input] ARHGAP35.
RASA1 is functionally linked, without direction, to [same complex, shared input] AURKA, AURKB, BIRC5, BLK, CSK, EFNB1, EFNB2, EFNB3, EGF, EGFR, EPHB2, ERBB2, ERBB4, FCER1A, FCER1G, FGFR1, FGFR2, FGFR3, FGFR4, FGR, FRS2, FYN, GAB1, GAB3, GNAI1, GNAI3, HCK, INPP5D, MS4A2, NCK1, PDGFB, PIK3CB, PLCG1, PTK2, SHC3, SOS2, SRC, STAT1, STAT4, STAT5A, STAT5B, STAT6, YES1.